Automatic matches of the figure's words to Homo sapiens gene names (unchecked): SOD2, FLVCR1, SOD1, SOD3

Caption: The four major phenazines of P. aeruginosa bind to hyphae and penetrate the cell. Few PCA penetrates due its negative charge (Lime green pathway,). Phenazines act at the level of mitochondria and induce the production of superoxide anion (O2·−) and peroxynitrite (ONOO−) (Red pathway,). MnSod2p enzyme converts O2·− to hydrogen peroxide (H2O2) and a catalase-independent mechanism allows its detoxification into H2O. The anion ONOO− formed from O2·− and nitric oxide (NO·) is also detoxified by MnSod2p (Red pathway,). PYO, PCN and PCA reduce Fe(III) to Fe(II) which penetrates the A. fumigatus cell through the iron ferroxidase FetCp/permease FtrAp complex (Green pathway,). 1-HP also reduces Fe(III) to Fe(II) and two 1-HP molecules can chelate the newly formed Fe(II) (Orange pathway,). This chelating activity induces iron starvation which causes HapXp activation. The biosynthetic pathway of triacetylfusarinine C (TAFC) is then activated and allows Fe3+ acquisition to stimulate the growth of the fungus (Orange pathway,).
Paper: Pseudomonas aeruginosa manipulates redox and iron homeostasis of its microbiota partner Aspergillus fumigatus via phenazines. Benoit Briard, et al. Sci Rep. 2015;5:8220. PMC5389140, F10
Pathway figure: Pseudomonas aeruginosa manipulates redox and iron homeostasis of its microbiota partner Aspergillus fumigatus via phenazines
